SynGO synapse annotation of Drd5
Organism: Rattus norvegicus
Type: Gene Ontology causal activity model
Rationale: Fig.3: " Within the spines, labelling was most commonly observed over the postsynaptic membrane overlying the PSD, although some labelling was present in the spine neck and perisynaptically (data not shown).". Experimental description: "Dopamine D5 receptors are localized at asymmetric synapses in the rat hippocampus"

Annotated activities:
1. activity of Drd5 [electron microscopy, immunodetection assay: PMID 21749912]
   occurs in: postsynaptic density membrane (part of glutamatergic synapse (part of hippocampal formation)) [PMID 21749912]

Gene products: Drd5